pantoate--beta-alanine ligase (AMP-forming)
Rhea reaction RHEA:10912 (part 2 of 2)

- Listeria welshimeri serovar 6b (strain ATCC 35897 / DSM 20650 / CCUG 15529 / CIP 8149 / NCTC 11857 / SLCC 5334 / V8): panC, Pantothenate synthetase (A0AK06; by sequence model)
- Lotus japonicus (Lotus corniculatus var. japonicus): PANC, Pantoate--beta-alanine ligase (O24035)
- Lysinibacillus sphaericus (strain C3-41): panC, Pantothenate synthetase (B1HU20; by sequence model)
- Magnetococcus marinus (strain ATCC BAA-1437 / JCM 17883 / MC-1): panC, Pantothenate synthetase (A0L3M5; by sequence model)
- Maricaulis maris (strain MCS10) (Caulobacter maris): panC, Pantothenate synthetase (Q0ANX4; by sequence model)
- Maridesulfovibrio salexigens (strain ATCC 14822 / DSM 2638 / NCIMB 8403 / VKM B-1763) (Desulfovibrio salexigens): panC, Pantothenate synthetase (C6C1U6; by sequence model)
- Marinobacter nauticus (strain ATCC 700491 / DSM 11845 / VT8) (Marinobacter aquaeolei): panC, Pantothenate synthetase (A1TYE5; by sequence model)
- Marinomonas sp. (strain MWYL1): panC, Pantothenate synthetase (A6W2I4; by sequence model)
- Mesorhizobium japonicum (strain LMG 29417 / CECT 9101 / MAFF 303099) (Mesorhizobium loti (strain MAFF 303099)): panC, Pantothenate synthetase (Q98ND0; by sequence model)
- Methylibium petroleiphilum (strain ATCC BAA-1232 / LMG 22953 / PM1): panC, Pantothenate synthetase (A2SEX7; by sequence model)
- Methylobacillus flagellatus (strain ATCC 51484 / DSM 6875 / VKM B-1610 / KT): panC, Pantothenate synthetase (Q1H3S1; by sequence model)
- Methylococcus capsulatus (strain ATCC 33009 / NCIMB 11132 / Bath): panC, Pantothenate synthetase (Q605G9; by sequence model)
- Moorella thermoacetica (strain ATCC 39073 / JCM 9320): panC, Pantothenate synthetase (Q2RM60; by sequence model)
- Mycobacterium avium (strain 104): panC, Pantothenate synthetase (A0QA93; by sequence model)
- Mycobacterium bovis (strain ATCC BAA-935 / AF2122/97): panC, Pantothenate synthetase (P0A5R1; by sequence model)
- Mycobacterium bovis (strain BCG / Pasteur 1173P2): panC, Pantothenate synthetase (A1KPT7; by sequence model)
- Mycobacterium leprae (strain TN): panC, Pantothenate synthetase (O69524; by sequence model)
- Mycobacterium sp. (strain JLS): panC, Pantothenate synthetase (A3Q6Y5; by sequence model)
- Mycobacterium sp. (strain KMS): panC, Pantothenate synthetase (A1UMI0; by sequence model)
- Mycobacterium sp. (strain MCS): panC, Pantothenate synthetase (Q1B2L8; by sequence model)
- Mycobacterium tuberculosis (strain ATCC 25177 / H37Ra): panC, Pantothenate synthetase (A5U8S7; by sequence model)
- Mycobacterium tuberculosis (strain CDC 1551 / Oshkosh): panC, Pantothenate synthetase (P9WIL4)
- Mycobacterium ulcerans (strain Agy99): panC, Pantothenate synthetase (A0PV50; by sequence model)
- Mycolicibacterium paratuberculosis (strain ATCC BAA-968 / K-10) (Mycobacterium paratuberculosis): panC, Pantothenate synthetase (Q743Y5; by sequence model)
- Mycolicibacterium smegmatis (strain ATCC 700084 / mc(2)155) (Mycobacterium smegmatis): panC, Pantothenate synthetase (A0R580; by sequence model)
- Mycolicibacterium vanbaalenii (strain DSM 7251 / JCM 13017 / BCRC 16820 / KCTC 9966 / NRRL B-24157 / PYR-1) (Mycobacterium vanbaalenii): panC, Pantothenate synthetase (A1TG35; by sequence model)
- Myxococcus xanthus (strain DK1622): panC, Pantothenate synthetase (Q1DAN8; by sequence model)
- Nautilia profundicola (strain ATCC BAA-1463 / DSM 18972 / AmH): panC, Pantothenate synthetase (B9L5Y8; by sequence model)
- Neisseria gonorrhoeae (strain ATCC 700825 / FA 1090): panC, Pantothenate synthetase (Q5F9F8; by sequence model)
- Neisseria meningitidis serogroup A / serotype 4A (strain DSM 15465 / Z2491): panC, Pantothenate synthetase (P57035; by sequence model)
- Neisseria meningitidis serogroup B (strain ATCC BAA-335 / MC58): panC, Pantothenate synthetase (P57036; by sequence model)
- Neisseria meningitidis serogroup C / serotype 2a (strain ATCC 700532 / DSM 15464 / FAM18): panC, Pantothenate synthetase (A1KTB2; by sequence model)
- Nitratidesulfovibrio vulgaris (strain ATCC 29579 / DSM 644 / CCUG 34227 / NCIMB 8303 / VKM B-1760 / Hildenborough) (Desulfovibrio vulgaris): panC, Pantothenate synthetase (Q729A4; by sequence model)
- Nitratidesulfovibrio vulgaris (strain DP4) (Desulfovibrio vulgaris): panC, Pantothenate synthetase (A1VBJ2; by sequence model)
- Nitratidesulfovibrio vulgaris (strain DSM 19637 / Miyazaki F) (Desulfovibrio vulgaris): panC, Pantothenate synthetase (B8DSC4; by sequence model)
- Nitratiruptor sp. (strain SB155-2): panC, Pantothenate synthetase (A6Q581; by sequence model)
- Nitrobacter hamburgensis (strain DSM 10229 / NCIMB 13809 / X14): panC, Pantothenate synthetase (Q1QKN4; by sequence model)
- Nitrobacter winogradskyi (strain ATCC 25391 / DSM 10237 / CIP 104748 / NCIMB 11846 / Nb-255): panC, Pantothenate synthetase (Q3SRX8; by sequence model)
- Nitrosococcus oceani (strain ATCC 19707 / BCRC 17464 / JCM 30415 / NCIMB 11848 / C-107): panC, Pantothenate synthetase (Q3JCP8; by sequence model)
- Nitrosomonas europaea (strain ATCC 19718 / CIP 103999 / KCTC 2705 / NBRC 14298): panC, Pantothenate synthetase (Q82Y17; by sequence model)
- Nitrosomonas eutropha (strain DSM 101675 / C91 / Nm57): panC, Pantothenate synthetase (Q0ADS3; by sequence model)
- Nitrosospira multiformis (strain ATCC 25196 / NCIMB 11849 / C 71): panC, Pantothenate synthetase (Q2YAP0; by sequence model)
- Nocardia farcinica (strain IFM 10152): panC, Pantothenate synthetase (Q5Z2U3; by sequence model)
- Nocardioides sp. (strain ATCC BAA-499 / JS614): panC, Pantothenate synthetase (A1SDW7; by sequence model)
- Nostoc sp. (strain PCC 7120 / SAG 25.82 / UTEX 2576): panC/cmk, Bifunctional pantoate ligase/cytidylate kinase (Q8YSZ3; by sequence model)
- Novosphingobium aromaticivorans (strain ATCC 700278 / DSM 12444 / CCUG 56034 / CIP 105152 / NBRC 16084 / F199): panC, Pantothenate synthetase (Q2G319; by sequence model)
- Oceanobacillus iheyensis (strain DSM 14371 / CIP 107618 / JCM 11309 / KCTC 3954 / HTE831): panC, Pantothenate synthetase (Q8CX59; by sequence model)
- Oleidesulfovibrio alaskensis (strain ATCC BAA-1058 / DSM 17464 / G20) (Desulfovibrio alaskensis): panC, Pantothenate synthetase (Q311U9; by sequence model)
- Oryza sativa subsp. japonica (Rice): PANC, Pantoate--beta-alanine ligase (O24210)
- Paenarthrobacter aurescens (strain TC1): panC, Pantothenate synthetase (A1R163; by sequence model)
- Parabacteroides distasonis (strain ATCC 8503 / DSM 20701 / CIP 104284 / JCM 5825 / NCTC 11152): panC, Pantothenate synthetase (A6L8I6; by sequence model)
- Paraburkholderia phymatum (strain DSM 17167 / CIP 108236 / LMG 21445 / STM815) (Burkholderia phymatum): panC, Pantothenate synthetase (B2JEQ7; by sequence model)
- Paraburkholderia phytofirmans (strain DSM 17436 / LMG 22146 / PsJN) (Burkholderia phytofirmans): panC, Pantothenate synthetase (B2T172; by sequence model)
- Paraburkholderia xenovorans (strain LB400): panC, Pantothenate synthetase (Q143J2; by sequence model)
- Paracidovorax citrulli (strain AAC00-1) (Acidovorax citrulli): panC, Pantothenate synthetase (A1TTW0; by sequence model)
- Paracoccus denitrificans (strain Pd 1222): panC, Pantothenate synthetase (A1B2L1; by sequence model)
- Paramagnetospirillum magneticum (strain ATCC 700264 / AMB-1) (Magnetospirillum magneticum): panC, Pantothenate synthetase (Q2VZ00; by sequence model)
- Parasynechococcus marenigrum (strain WH8102): panC/cmk, Bifunctional pantoate ligase/cytidylate kinase (Q7U4P0; by sequence model)
- Pectobacterium atrosepticum (strain SCRI 1043 / ATCC BAA-672) (Erwinia carotovora subsp. atroseptica): panC, Pantothenate synthetase (Q6D1X5; by sequence model)
- Pectobacterium carotovorum subsp. carotovorum (strain PC1): panC, Pantothenate synthetase (C6DC48; by sequence model)
- Pelagibacter ubique (strain HTCC1062): panC, Pantothenate synthetase (Q4FLP6; by sequence model)
- Pelobacter propionicus (strain DSM 2379 / NBRC 103807 / OttBd1): panC, Pantothenate synthetase (A1AUV7; by sequence model)
- Pelodictyon phaeoclathratiforme (strain DSM 5477 / BU-1): panC, Pantothenate synthetase (B4SDX5; by sequence model)
- Pelotomaculum thermopropionicum (strain DSM 13744 / JCM 10971 / SI): panC, Pantothenate synthetase (A5D5T5; by sequence model)
- Phocaeicola vulgatus (strain ATCC 8482 / DSM 1447 / JCM 5826 / CCUG 4940 / NBRC 14291 / NCTC 11154) (Bacteroides vulgatus): panC, Pantothenate synthetase (A6L4C3; by sequence model)
- Photobacterium profundum (strain SS9): panC, Pantothenate synthetase (Q6LMJ5; by sequence model)
- Photorhabdus laumondii subsp. laumondii (strain DSM 15139 / CIP 105565 / TT01) (Photorhabdus luminescens subsp. laumondii): panC, Pantothenate synthetase (Q7N870; by sequence model)
- Polaromonas naphthalenivorans (strain CJ2): panC, Pantothenate synthetase (A1VKS2; by sequence model)
- Polaromonas sp. (strain JS666 / ATCC BAA-500): panC, Pantothenate synthetase (Q12F41; by sequence model)
- Polynucleobacter asymbioticus (strain DSM 18221 / CIP 109841 / QLW-P1DMWA-1) (Polynucleobacter necessarius subsp. asymbioticus): panC, Pantothenate synthetase (A4SWJ8; by sequence model)
- Polynucleobacter necessarius subsp. necessarius (strain STIR1): panC, Pantothenate synthetase (B1XVH8; by sequence model)
- Porphyromonas gingivalis (strain ATCC 33277 / DSM 20709 / CIP 103683 / JCM 12257 / NCTC 11834 / 2561): panC, Pantothenate synthetase (B2RKW6; by sequence model)
- Porphyromonas gingivalis (strain ATCC BAA-308 / W83): panC, Pantothenate synthetase (Q7MWV8; by sequence model)
- Prochlorococcus marinus (strain AS9601): panC/cmk, Bifunctional pantoate ligase/cytidylate kinase (A2BTH1; by sequence model)
- Prochlorococcus marinus (strain MIT 9215): panC/cmk, Bifunctional pantoate ligase/cytidylate kinase (A8G795; by sequence model)
- Prochlorococcus marinus (strain MIT 9301): panC/cmk, Bifunctional pantoate ligase/cytidylate kinase (A3PF80; by sequence model)
- Prochlorococcus marinus (strain MIT 9303): panC/cmk, Bifunctional pantoate ligase/cytidylate kinase (A2CBX2; by sequence model)
- Prochlorococcus marinus (strain MIT 9312): panC/cmk, Bifunctional pantoate ligase/cytidylate kinase (Q318F2; by sequence model)
- Prochlorococcus marinus (strain MIT 9313): panC/cmk, Bifunctional pantoate ligase/cytidylate kinase (Q7V583; by sequence model)
- Prochlorococcus marinus (strain NATL1A): panC/cmk, Bifunctional pantoate ligase/cytidylate kinase (A2C536; by sequence model)
- Prochlorococcus marinus (strain NATL2A): panC/cmk, Bifunctional pantoate ligase/cytidylate kinase (Q46IM3; by sequence model)
- Prochlorococcus marinus (strain SARG / CCMP1375 / SS120): panC/cmk, Bifunctional pantoate ligase/cytidylate kinase (Q7V9S8; by sequence model)
- Prochlorococcus marinus subsp. pastoris (strain CCMP1986 / NIES-2087 / MED4): panC/cmk, Bifunctional pantoate ligase/cytidylate kinase (Q7UZR6; by sequence model)
- Prosthecochloris aestuarii (strain DSM 271 / SK 413): panC, Pantothenate synthetase (B4S5G6; by sequence model)
- Proteus mirabilis (strain HI4320): panC, Pantothenate synthetase (B4EUD2; by sequence model)
- Pseudoalteromonas atlantica (strain T6c / ATCC BAA-1087): panC, Pantothenate synthetase (Q15NV6; by sequence model)
- Pseudoalteromonas translucida (strain TAC 125): panC, Pantothenate synthetase (Q3ILL1; by sequence model)
- Pseudomonas aeruginosa (strain ATCC 15692 / DSM 22644 / CIP 104116 / JCM 14847 / LMG 12228 / 1C / PRS 101 / PAO1): panC, Pantothenate synthetase (Q9HV69; by sequence model)
- Pseudomonas aeruginosa (strain LESB58): panC, Pantothenate synthetase (B7V1E2; by sequence model)
- Pseudomonas aeruginosa (strain UCBPP-PA14): panC, Pantothenate synthetase (Q02FU2; by sequence model)
- Pseudomonas entomophila (strain DSM 28517 / CCUG 61470 / CECT 7985 / L48): panC, Pantothenate synthetase (Q1I4P1; by sequence model)
- Pseudomonas fluorescens (strain ATCC BAA-477 / NRRL B-23932 / Pf-5): panC, Pantothenate synthetase (Q4K5Y3; by sequence model)
- Pseudomonas fluorescens (strain Pf0-1): panC, Pantothenate synthetase (Q3K6Q5; by sequence model)
- Pseudomonas fluorescens (strain SBW25): panC, Pantothenate synthetase (Q9ZEP7; by sequence model)
- Pseudomonas paraeruginosa (strain DSM 24068 / PA7) (Pseudomonas aeruginosa (strain PA7)): panC, Pantothenate synthetase (A6VCI6; by sequence model)
- Pseudomonas putida (strain ATCC 47054 / DSM 6125 / CFBP 8728 / NCIMB 11950 / KT2440): panC, Pantothenate synthetase (Q88DW8; by sequence model)
- Pseudomonas putida (strain ATCC 700007 / DSM 6899 / JCM 31910 / BCRC 17059 / LMG 24140 / F1): panC, Pantothenate synthetase (A5W975; by sequence model)
- Pseudomonas putida (strain GB-1): panC, Pantothenate synthetase (B0KHW5; by sequence model)
- Pseudomonas putida (strain W619): panC, Pantothenate synthetase (B1J2C1; by sequence model)
- Pseudomonas savastanoi pv. phaseolicola (strain 1448A / Race 6) (Pseudomonas syringae pv. phaseolicola (strain 1448A / Race 6)): panC, Pantothenate synthetase (Q48N87; by sequence model)
- Pseudomonas syringae pv. syringae (strain B728a): panC, Pantothenate synthetase (Q4ZY87; by sequence model)
- Pseudomonas syringae pv. tomato (strain ATCC BAA-871 / DC3000): panC, Pantothenate synthetase (Q888Q6; by sequence model)
- Pseudothermotoga lettingae (strain ATCC BAA-301 / DSM 14385 / NBRC 107922 / TMO) (Thermotoga lettingae): panC, Pantothenate synthetase (A8F7T6; by sequence model)
- Psychrobacter arcticus (strain DSM 17307 / VKM B-2377 / 273-4): panC, Pantothenate synthetase (Q4FVG7; by sequence model)
- Psychrobacter cryohalolentis (strain ATCC BAA-1226 / DSM 17306 / VKM B-2378 / K5): panC, Pantothenate synthetase (Q1QEJ3; by sequence model)
- Psychrobacter sp. (strain PRwf-1): panC, Pantothenate synthetase (A5WHC9; by sequence model)
- Psychromonas ingrahamii (strain DSM 17664 / CCUG 51855 / 37): panC, Pantothenate synthetase (A1SSG8; by sequence model)
- Ralstonia nicotianae (strain ATCC BAA-1114 / GMI1000) (Ralstonia solanacearum): panC, Pantothenate synthetase (Q8XWT3; by sequence model)
- Ralstonia pickettii (strain 12J): panC, Pantothenate synthetase (B2UA33; by sequence model)
- Rhizobium etli (strain ATCC 51251 / DSM 11541 / JCM 21823 / NBRC 15573 / CFN 42): panC, Pantothenate synthetase (Q2JZU1; by sequence model)
- Rhizobium johnstonii (strain DSM 114642 / LMG 32736 / 3841) (Rhizobium leguminosarum bv. viciae): panC, Pantothenate synthetase (Q1M4A1; by sequence model)
- Rhizobium meliloti (strain 1021) (Ensifer meliloti) (Sinorhizobium meliloti): panC, Pantothenate synthetase (Q92NN0; by sequence model)
- Rhizobium rhizogenes (strain K84 / ATCC BAA-868) (Agrobacterium radiobacter): panC, Pantothenate synthetase (B9JH26; by sequence model)
- Rhizorhabdus wittichii (strain DSM 6014 / CCUG 31198 / JCM 15750 / NBRC 105917 / EY 4224 / RW1) (Sphingomonas wittichii): panC, Pantothenate synthetase (A5VA26; by sequence model)
- Rhodococcus jostii (strain RHA1): panC, Pantothenate synthetase (Q0S8D5; by sequence model)
- Rhodopirellula baltica (strain DSM 10527 / NCIMB 13988 / SH1): panC, Pantothenate synthetase (Q7UTQ8; by sequence model)
- Rhodopseudomonas palustris (strain ATCC BAA-98 / CGA009): panC, Pantothenate synthetase (Q6N528; by sequence model)
- Rhodopseudomonas palustris (strain BisA53): panC, Pantothenate synthetase (Q07L39; by sequence model)
- Rhodopseudomonas palustris (strain BisB18): panC, Pantothenate synthetase (Q211R2; by sequence model)
- Rhodopseudomonas palustris (strain BisB5): panC, Pantothenate synthetase (Q135F0; by sequence model)
- Rhodopseudomonas palustris (strain HaA2): panC, Pantothenate synthetase (Q2IXG7; by sequence model)
- Rhodospirillum rubrum (strain ATCC 11170 / ATH 1.1.1 / DSM 467 / LMG 4362 / NCIMB 8255 / S1): panC, Pantothenate synthetase (Q2RP31; by sequence model)
- Roseiflexus castenholzii (strain DSM 13941 / HLO8): panC, Pantothenate synthetase (A7NG78; by sequence model)
- Roseiflexus sp. (strain RS-1): panC, Pantothenate synthetase (A5URA7; by sequence model)
- Roseobacter denitrificans (strain ATCC 33942 / OCh 114) (Erythrobacter sp. (strain OCh 114)) (Roseobacter denitrificans): panC, Pantothenate synthetase (Q16DW6; by sequence model)
- Rubrobacter xylanophilus (strain DSM 9941 / JCM 11954 / NBRC 16129 / PRD-1): panC, Pantothenate synthetase (Q1AT82; by sequence model)
- Ruegeria pomeroyi (strain ATCC 700808 / DSM 15171 / DSS-3) (Silicibacter pomeroyi): panC, Pantothenate synthetase (Q5LWR2; by sequence model)
- Ruegeria sp. (strain TM1040) (Silicibacter sp.): panC, Pantothenate synthetase (Q1GLQ5; by sequence model)
- Ruminiclostridium cellulolyticum (strain ATCC 35319 / DSM 5812 / JCM 6584 / H10) (Clostridium cellulolyticum): panC, Pantothenate synthetase (B8I2Z3; by sequence model)
- Ruthia magnifica subsp. Calyptogena magnifica: panC, Pantothenate synthetase (A1AW71; by sequence model)
- Saccharomyces cerevisiae (strain ATCC 204508 / S288c) (Baker's yeast): PAN6, Pantoate--beta-alanine ligase (P40459)
- Saccharophagus degradans (strain 2-40 / ATCC 43961 / DSM 17024): panC, Pantothenate synthetase (Q21LV6; by sequence model)
- Saccharopolyspora erythraea (strain ATCC 11635 / DSM 40517 / JCM 4748 / NBRC 13426 / NCIMB 8594 / NRRL 2338): panC, Pantothenate synthetase (A4F6T0; by sequence model)
- Salinibacter ruber (strain DSM 13855 / M31): panC, Pantothenate synthetase (Q2S2P6; by sequence model)
- Salinispora arenicola (strain CNS-205): panC, Pantothenate synthetase (A8M8F3; by sequence model)
- Salinispora tropica (strain ATCC BAA-916 / DSM 44818 / JCM 13857 / NBRC 105044 / CNB-440): panC, Pantothenate synthetase (A4XCQ4; by sequence model)
- Salmonella agona (strain SL483): panC, Pantothenate synthetase (B5F832; by sequence model)
- Salmonella arizonae (strain ATCC BAA-731 / CDC346-86 / RSK2980): panC, Pantothenate synthetase (A9MPM2; by sequence model)
- Salmonella choleraesuis (strain SC-B67): panC, Pantothenate synthetase (Q57T74; by sequence model)
- Salmonella dublin (strain CT_02021853): panC, Pantothenate synthetase (B5FIX7; by sequence model)
- Salmonella enteritidis PT4 (strain P125109): panC, Pantothenate synthetase (B5R3E5; by sequence model)
- Salmonella gallinarum (strain 287/91 / NCTC 13346): panC, Pantothenate synthetase (B5RHC0; by sequence model)
- Salmonella heidelberg (strain SL476): panC, Pantothenate synthetase (B4TK04; by sequence model)
- Salmonella newport (strain SL254): panC, Pantothenate synthetase (B4SUA7; by sequence model)
- Salmonella paratyphi A (strain AKU_12601): panC, Pantothenate synthetase (B5BL64; by sequence model)
- Salmonella paratyphi A (strain ATCC 9150 / SARB42): panC, Pantothenate synthetase (Q5PDB8; by sequence model)
- Salmonella paratyphi B (strain ATCC BAA-1250 / SPB7): panC, Pantothenate synthetase (A9MZT0; by sequence model)
- Salmonella paratyphi C (strain RKS4594): panC, Pantothenate synthetase (C0Q5P3; by sequence model)
- Salmonella schwarzengrund (strain CVM19633): panC, Pantothenate synthetase (B4TXN3; by sequence model)
- Salmonella typhi: panC, Pantothenate synthetase (Q8Z9D3; by sequence model)
- Salmonella typhimurium (strain LT2 / SGSC1412 / ATCC 700720): panC, Pantothenate synthetase (Q8ZRR1; by sequence model)
- Schizosaccharomyces pombe (strain 972 / ATCC 24843) (Fission yeast): pan6, Pantoate--beta-alanine ligase (Q09673)
- Serratia proteamaculans (strain 568): panC, Pantothenate synthetase (A8GIZ7; by sequence model)
- Shewanella amazonensis (strain ATCC BAA-1098 / SB2B): panC, Pantothenate synthetase (A1S3M6; by sequence model)
- Shewanella baltica (strain OS155 / ATCC BAA-1091): panC, Pantothenate synthetase (A3D8A9; by sequence model)
- Shewanella baltica (strain OS185): panC, Pantothenate synthetase (A6WJK9; by sequence model)
- Shewanella baltica (strain OS195): panC, Pantothenate synthetase (A9L2H4; by sequence model)
- Shewanella baltica (strain OS223): panC, Pantothenate synthetase (B8EDX3; by sequence model)
- Shewanella denitrificans (strain OS217 / ATCC BAA-1090 / DSM 15013): panC, Pantothenate synthetase (Q12JC5; by sequence model)
- Shewanella frigidimarina (strain NCIMB 400): panC, Pantothenate synthetase (Q07XZ7; by sequence model)
- Shewanella halifaxensis (strain HAW-EB4): panC, Pantothenate synthetase (B0TTI1; by sequence model)
- Shewanella loihica (strain ATCC BAA-1088 / PV-4): panC, Pantothenate synthetase (A3QHQ2; by sequence model)
- Shewanella oneidensis (strain ATCC 700550 / JCM 31522 / CIP 106686 / LMG 19005 / NCIMB 14063 / MR-1): panC, Pantothenate synthetase (Q8EIH0; by sequence model)
- Shewanella pealeana (strain ATCC 700345 / ANG-SQ1): panC, Pantothenate synthetase (A8H0D3; by sequence model)
- Shewanella piezotolerans (strain WP3 / JCM 13877): panC, Pantothenate synthetase (B8CTC7; by sequence model)
- Shewanella putrefaciens (strain CN-32 / ATCC BAA-453): panC, Pantothenate synthetase (A4YA62; by sequence model)
- Shewanella sediminis (strain HAW-EB3): panC, Pantothenate synthetase (A8G085; by sequence model)
- Shewanella sp. (strain ANA-3): panC, Pantothenate synthetase (A0L0R3; by sequence model)
- Shewanella sp. (strain MR-4): panC, Pantothenate synthetase (Q0HMB2; by sequence model)
- Shewanella sp. (strain MR-7): panC, Pantothenate synthetase (Q0HRH5; by sequence model)
- Shewanella sp. (strain W3-18-1): panC, Pantothenate synthetase (A1RG66; by sequence model)
- Shewanella woodyi (strain ATCC 51908 / MS32): panC, Pantothenate synthetase (B1KEP7; by sequence model)
- Shigella boydii serotype 18 (strain CDC 3083-94 / BS512): panC, Pantothenate synthetase (B2U2Y0; by sequence model)
- Shigella boydii serotype 4 (strain Sb227): panC, Pantothenate synthetase (Q326A4; by sequence model)
- Shigella dysenteriae serotype 1 (strain Sd197): panC, Pantothenate synthetase (Q32JW8; by sequence model)
- Shigella flexneri: panC, Pantothenate synthetase (Q83SM0; by sequence model)
- Shigella flexneri serotype 5b (strain 8401): panC, Pantothenate synthetase (Q0T868; by sequence model)
- Shigella sonnei (strain Ss046): panC, Pantothenate synthetase (Q3Z5M7; by sequence model)
- Shouchella clausii (strain KSM-K16) (Alkalihalobacillus clausii): panC, Pantothenate synthetase (Q5WGA4; by sequence model)
- Sinorhizobium fredii (strain NBRC 101917 / NGR234): panC, Pantothenate synthetase (C3MEL7; by sequence model)
- Sinorhizobium medicae (strain WSM419) (Ensifer medicae): panC, Pantothenate synthetase (A6UB63; by sequence model)
- Sodalis glossinidius (strain morsitans): panC, Pantothenate synthetase (Q2NVR3; by sequence model)
- Solidesulfovibrio magneticus (strain ATCC 700980 / DSM 13731 / RS-1) (Desulfovibrio magneticus): panC, Pantothenate synthetase (C4XPZ7; by sequence model)
- Sorangium cellulosum (strain So ce56) (Polyangium cellulosum (strain So ce56)): panC, Pantothenate synthetase (A9ETA6; by sequence model)
- Sphingopyxis alaskensis (strain DSM 13593 / LMG 18877 / RB2256) (Sphingomonas alaskensis): panC, Pantothenate synthetase (Q1GNR4; by sequence model)
- Staphylococcus aureus (strain COL): panC, Pantothenate synthetase (Q5HCV4; by sequence model)
- Staphylococcus aureus (strain JH1): panC, Pantothenate synthetase (A6U4X8; by sequence model)
- Staphylococcus aureus (strain JH9): panC, Pantothenate synthetase (A5IW23; by sequence model)
- Staphylococcus aureus (strain MRSA252): panC, Pantothenate synthetase (Q6GDK5; by sequence model)
- Staphylococcus aureus (strain MSSA476): panC, Pantothenate synthetase (Q6G678; by sequence model)
- Staphylococcus aureus (strain MW2): panC, Pantothenate synthetase (Q8NUN2; by sequence model)
- Staphylococcus aureus (strain Mu3 / ATCC 700698): panC, Pantothenate synthetase (A7X6X6; by sequence model)
- Staphylococcus aureus (strain Mu50 / ATCC 700699): panC, Pantothenate synthetase (P65658; by sequence model)
- Staphylococcus aureus (strain N315): panC, Pantothenate synthetase (P65659; by sequence model)
- Staphylococcus aureus (strain NCTC 8325 / PS 47): panC, Pantothenate synthetase (Q2FV22; by sequence model)
- Staphylococcus aureus (strain Newman): panC, Pantothenate synthetase (A6QK85; by sequence model)
- Staphylococcus aureus (strain USA300 / TCH1516): panC, Pantothenate synthetase (A8Z3J8; by sequence model)
- Staphylococcus aureus (strain USA300): panC, Pantothenate synthetase (Q2FDR1; by sequence model)
- Staphylococcus aureus (strain bovine RF122 / ET3-1): panC, Pantothenate synthetase (Q2YWG0; by sequence model)
- Staphylococcus carnosus (strain TM300): panC, Pantothenate synthetase (B9DKF5; by sequence model)
- Staphylococcus epidermidis (strain ATCC 12228 / FDA PCI 1200): panC, Pantothenate synthetase (Q8CR21; by sequence model)
- Staphylococcus epidermidis (strain ATCC 35984 / DSM 28319 / BCRC 17069 / CCUG 31568 / BM 3577 / RP62A): panC, Pantothenate synthetase (Q5HL36; by sequence model)
- Staphylococcus haemolyticus (strain JCSC1435): panC, Pantothenate synthetase (Q4LA34; by sequence model)
- Staphylococcus saprophyticus subsp. saprophyticus (strain ATCC 15305 / DSM 20229 / NCIMB 8711 / NCTC 7292 / S-41): panC, Pantothenate synthetase (Q4A0T9; by sequence model)
- Stenotrophomonas maltophilia (strain K279a): panC, Pantothenate synthetase (B2FL68; by sequence model)
- Stenotrophomonas maltophilia (strain R551-3): panC, Pantothenate synthetase (B4SRY4; by sequence model)
- Streptomyces avermitilis (strain ATCC 31267 / DSM 46492 / JCM 5070 / NBRC 14893 / NCIMB 12804 / NRRL 8165 / MA-4680): panC, Pantothenate synthetase (Q82EC8; by sequence model)
- Streptomyces coelicolor (strain ATCC BAA-471 / A3(2) / M145): panC, Pantothenate synthetase (Q9X844; by sequence model)
- Stutzerimonas stutzeri (strain A1501) (Pseudomonas stutzeri): panC, Pantothenate synthetase (A4VPM7; by sequence model)
- Sulfurihydrogenibium sp. (strain YO3AOP1): panC, Pantothenate synthetase (B2V652; by sequence model)
- Sulfurimonas denitrificans (strain ATCC 33889 / DSM 1251) (Thiomicrospira denitrificans (strain ATCC 33889 / DSM 1251)): panC, Pantothenate synthetase (Q30TN9; by sequence model)
- Sulfurovum sp. (strain NBC37-1): panC, Pantothenate synthetase (A6Q719; by sequence model)
- Synechococcus elongatus (strain ATCC 33912 / PCC 7942 / FACHB-805) (Anacystis nidulans R2): panC/cmk, Bifunctional pantoate ligase/cytidylate kinase (Q31P38; by sequence model)
- Synechococcus sp. (strain ATCC 27144 / PCC 6301 / SAUG 1402/1) (Anacystis nidulans): panC/cmk, Bifunctional pantoate ligase/cytidylate kinase (Q5N530; by sequence model)
- Synechococcus sp. (strain CC9311): panC/cmk, Bifunctional pantoate ligase/cytidylate kinase (Q0ICW2; by sequence model)
- Synechococcus sp. (strain CC9605): panC/cmk, Bifunctional pantoate ligase/cytidylate kinase (Q3AMJ0; by sequence model)
- Synechococcus sp. (strain CC9902): panC/cmk, Bifunctional pantoate ligase/cytidylate kinase (Q3AUV1; by sequence model)
- Synechococcus sp. (strain JA-2-3B'a(2-13)) (Cyanobacteria bacterium Yellowstone B-Prime): panC/cmk, Bifunctional pantoate ligase/cytidylate kinase (Q2JJ30; by sequence model)
- Synechococcus sp. (strain JA-3-3Ab) (Cyanobacteria bacterium Yellowstone A-Prime): panC/cmk, Bifunctional pantoate ligase/cytidylate kinase (Q2JRH9; by sequence model)
- Synechococcus sp. (strain RCC307): panC/cmk, Bifunctional pantoate ligase/cytidylate kinase (A5GVR3; by sequence model)
- Synechococcus sp. (strain WH7803): panC/cmk, Bifunctional pantoate ligase/cytidylate kinase (A5GIY5; by sequence model)
- Synechocystis sp. (strain ATCC 27184 / PCC 6803 / Kazusa): panC/cmk, Bifunctional pantoate ligase/cytidylate kinase (Q55074; by sequence model)
- Syntrophobacter fumaroxidans (strain DSM 10017 / MPOB): panC, Pantothenate synthetase (A0LF67; by sequence model)
- Syntrophomonas wolfei subsp. wolfei (strain DSM 2245B / Goettingen): panC, Pantothenate synthetase (Q0B0P5; by sequence model)
- Syntrophotalea carbinolica (strain DSM 2380 / NBRC 103641 / GraBd1) (Pelobacter carbinolicus): panC, Pantothenate synthetase (Q3A3I7; by sequence model)
- Syntrophus aciditrophicus (strain SB): panC, Pantothenate synthetase (Q2LSQ5; by sequence model)
- Teredinibacter turnerae (strain ATCC 39867 / T7901): panC, Pantothenate synthetase (C5BN51; by sequence model)
- Thermoanaerobacter pseudethanolicus (strain ATCC 33223 / 39E) (Clostridium thermohydrosulfuricum): panC, Pantothenate synthetase (B0KC91; by sequence model)
- Thermoanaerobacter sp. (strain X514): panC, Pantothenate synthetase (B0K364; by sequence model)
- Thermobifida fusca (strain YX): panC, Pantothenate synthetase (Q47KV5; by sequence model)
- Thermodesulfovibrio yellowstonii (strain ATCC 51303 / DSM 11347 / YP87): panC, Pantothenate synthetase (B5YJ91; by sequence model)
- Thermosipho africanus (strain TCF52B): panC, Pantothenate synthetase (B7IE21; by sequence model)
- Thermosipho melanesiensis (strain DSM 12029 / CIP 104789 / BI429): panC, Pantothenate synthetase (A6LNF3; by sequence model)
- Thermosynechococcus vestitus (strain NIES-2133 / IAM M-273 / BP-1): panC/cmk, Bifunctional pantoate ligase/cytidylate kinase (Q8DG73; by sequence model)
- Thermotoga maritima (strain ATCC 43589 / DSM 3109 / JCM 10099 / NBRC 100826 / MSB8): panC, Pantothenate synthetase (Q9X0G6; by sequence model)
- Thermotoga neapolitana: panC, Pantothenate synthetase (O86953; by sequence model)
- Thermotoga petrophila (strain ATCC BAA-488 / DSM 13995 / JCM 10881 / RKU-1): panC, Pantothenate synthetase (A5IN99; by sequence model)
- Thermotoga sp. (strain RQ2): panC, Pantothenate synthetase (B1L843; by sequence model)
- Thermus thermophilus (strain ATCC 27634 / DSM 579 / HB8): panC, Pantothenate synthetase (Q5SHF5; by sequence model)
- Thermus thermophilus (strain ATCC BAA-163 / DSM 7039 / HB27): panC, Pantothenate synthetase (Q72HS0; by sequence model)
- Thioalkalivibrio sulfidiphilus (strain HL-EbGR7): panC, Pantothenate synthetase (B8GNA8; by sequence model)
- Thiobacillus denitrificans (strain ATCC 25259 / T1): panC, Pantothenate synthetase (Q3SH82; by sequence model)
- Tolumonas auensis (strain DSM 9187 / NBRC 110442 / TA 4): panC, Pantothenate synthetase (C4L930; by sequence model)
- Trichlorobacter lovleyi (strain ATCC BAA-1151 / DSM 17278 / SZ) (Geobacter lovleyi): panC, Pantothenate synthetase (B3E5L0; by sequence model)
- Trichodesmium erythraeum (strain IMS101): panC/cmk, Bifunctional pantoate ligase/cytidylate kinase (Q110U9; by sequence model)
- Trichormus variabilis (strain ATCC 29413 / PCC 7937) (Anabaena variabilis): panC/cmk, Bifunctional pantoate ligase/cytidylate kinase (Q3MEJ8; by sequence model)
- Tropheryma whipplei (strain TW08/27) (Whipple's bacillus): panC, Pantothenate synthetase (Q83ID9; by sequence model)
- Tropheryma whipplei (strain Twist) (Whipple's bacillus): panC, Pantothenate synthetase (Q83H08; by sequence model)
- Variovorax paradoxus (strain S110): panC, Pantothenate synthetase (C5CWV0; by sequence model)
- Verminephrobacter eiseniae (strain EF01-2): panC, Pantothenate synthetase (A1WDW5; by sequence model)
- Vesicomyosocius okutanii subsp. Calyptogena okutanii (strain HA): panC, Pantothenate synthetase (A5CX21; by sequence model)
- Vibrio atlanticus (strain LGP32) (Vibrio splendidus (strain Mel32)): panC, Pantothenate synthetase (B7VK04; by sequence model)
- Vibrio campbellii (strain ATCC BAA-1116): panC, Pantothenate synthetase (A7MYX3; by sequence model)
- Vibrio cholerae serotype O1 (strain ATCC 39315 / El Tor Inaba N16961): panC, Pantothenate synthetase (Q9KUD1; by sequence model)
- Vibrio cholerae serotype O1 (strain ATCC 39541 / Classical Ogawa 395 / O395): panC, Pantothenate synthetase (A5F974; by sequence model)
- Vibrio cholerae serotype O1 (strain M66-2): panC, Pantothenate synthetase (C3LS81; by sequence model)
- Vibrio parahaemolyticus serotype O3:K6 (strain RIMD 2210633): panC, Pantothenate synthetase (Q87LV1; by sequence model)
- Vibrio vulnificus (strain CMCP6): panC, Pantothenate synthetase (Q8DC12; by sequence model)
- Vibrio vulnificus (strain YJ016): panC, Pantothenate synthetase (Q7MHV3; by sequence model)
- Wigglesworthia glossinidia brevipalpis: panC, Pantothenate synthetase (Q8D2A6; by sequence model)
- Wolinella succinogenes (strain ATCC 29543 / DSM 1740 / CCUG 13145 / JCM 31913 / LMG 7466 / NCTC 11488 / FDC 602W) (Vibrio succinogenes): panC, Pantothenate synthetase (Q7MAP3; by sequence model)
- Xanthomonas campestris pv. campestris (strain 8004): panC, Pantothenate synthetase (Q4UTV6; by sequence model)
- Xanthomonas campestris pv. campestris (strain ATCC 33913 / DSM 3586 / NCPPB 528 / LMG 568 / P 25): panC, Pantothenate synthetase (Q8P9S9; by sequence model)
- Xanthomonas campestris pv. campestris (strain B100): panC, Pantothenate synthetase (B0RTU0; by sequence model)
- Xanthomonas citri pv. citri (strain 306): panC, Pantothenate synthetase (Q8PLL0; by sequence model)
- Xanthomonas euvesicatoria pv. vesicatoria (strain 85-10) (Xanthomonas campestris pv. vesicatoria): panC, Pantothenate synthetase (Q3BUL5; by sequence model)
- Xanthomonas oryzae pv. oryzae (strain KACC10331 / KXO85): panC, Pantothenate synthetase (Q5H0A4; by sequence model)
- Xanthomonas oryzae pv. oryzae (strain MAFF 311018): panC, Pantothenate synthetase (Q2P378; by sequence model)
- Xanthomonas oryzae pv. oryzae (strain PXO99A): panC, Pantothenate synthetase (B2SJL9; by sequence model)
- Xylella fastidiosa (strain 9a5c): panC, Pantothenate synthetase (Q9PGR8; by sequence model)
- Xylella fastidiosa (strain M12): panC, Pantothenate synthetase (B0U1Q3; by sequence model)
- Xylella fastidiosa (strain M23): panC, Pantothenate synthetase (B2I721; by sequence model)
- Xylella fastidiosa (strain Temecula1 / ATCC 700964): panC, Pantothenate synthetase (Q87EV9; by sequence model)
- Yersinia enterocolitica serotype O:8 / biotype 1B (strain NCTC 13174 / 8081): panC, Pantothenate synthetase (A1JJN7; by sequence model)
- Yersinia pestis: panC, Pantothenate synthetase (Q8ZBK7; by sequence model)
- Yersinia pestis (strain Pestoides F): panC, Pantothenate synthetase (A4TPV4; by sequence model)
- Yersinia pestis bv. Antiqua (strain Angola): panC, Pantothenate synthetase (A9R1G3; by sequence model)
- Yersinia pestis bv. Antiqua (strain Antiqua): panC, Pantothenate synthetase (Q1C3V7; by sequence model)
- Yersinia pestis bv. Antiqua (strain Nepal516): panC, Pantothenate synthetase (Q1CLW1; by sequence model)
- Yersinia pseudotuberculosis serotype I (strain IP32953): panC, Pantothenate synthetase (Q66EG4; by sequence model)
- Yersinia pseudotuberculosis serotype IB (strain PB1/+): panC, Pantothenate synthetase (B2K533; by sequence model)
- Yersinia pseudotuberculosis serotype O:1b (strain IP 31758): panC, Pantothenate synthetase (A7FM23; by sequence model)
- Yersinia pseudotuberculosis serotype O:3 (strain YPIII): panC, Pantothenate synthetase (B1JK36; by sequence model)
- Zymomonas mobilis subsp. mobilis (strain ATCC 31821 / ZM4 / CP4): panC, Pantothenate synthetase (Q5NL15; by sequence model)

Literature: PMID:20568730, PMID:11669627, PMID:29737393, PMID:357689, PMID:10417331, PMID:17932772
